Set: WELLMER_CPPEL_AG_OLIGONUCLEOTIDE_DN
Species: Arabidopsis thaliana
Database: PlantGSEA
Description: Down-regulated carpel-expressed genes that were used to enhance the prediction of carpel-specific transcripts by ag in the predictions of array elements of the oligonucleotide array representing floral organ-expressed transcripts are summarized. (Table S12 PubmedID:15100403)
Collection: Literature

Genes (397):
AT5G53710, AT5G02700, AT5G07740, PRN, BRL3, AT1G65240, XTH15, AT3G48180, SKS2, ABCG1, AT5G08600, AT5G36130, INO, UNE9, AT3G53040, AT1G30795, PUM8, DREB2A, AT3G28560, AT4G14930, LOX1, GH9B17, ORP2A, AT3G17150, CYP709B1,
AT2G03290, AT5G61710, AT1G72110, GRP5, AT2G34700, PUB23, AKR4C8, AT1G75890, AT1G20680, AT3G17225, AT4G05590, MEE26, PCR2, AT3G49770, IAA1, OFP4, CRC, SUS1, AT2G17000, ORP4C, MEE3, AT4G23350, AT3G59850, AT5G58400, AT2G24580,
AT3G49270, AT1G65500, AT5G54560, CESA9, SCPL9, AT5G45910, AT5G53320, AHA10, AT3G17080, AT5G38900, AT3G46770, PUP4, AT2G36110, AT2G03000, AT5G18130, A/N-InvD, FAR8, AT5G62970, GAUT12, AT5G39090, JP630, NMT1, AT3G12000, OCT3, AT2G41380,
XYL4, GRI, AT3G61840, NAC084, AT3G19230, AT5G46960, DREB19, AT5G60140, AT5G12060, AT1G68620, IRT1, SCPL43, PUM12, AT3G03670, SUC5, DXPS1, AT4G13261, AT3G14530, AT5G18090, AT4G32110, CYP81F3, AT4G22470, ISU3, AT3G22240, AT2G42930,
AT5G61120, SHP2, AT2G26440, 4CL5, AT1G52660, EC1.1, RAX2, CAX7, AT5G63350, AT3G10720, CYP707A1, AT5G17820, AT3G43960, SHP1, cPT6, PUP2, NUC-L2, MYB107, ABCA1, AT5G47740, AT4G00920, ARPN, SYP124, AT1G74490, AT1G42470,
cPT5, AT4G18540, GAD4, MEB1, TRE1, AT1G03940, FAR7, TIM17-1, AT2G33850, PAP22, AT2G06090, KCS16, LAC8, AT4G26280, AT1G64340, AT5G47590, TOC75-I, AT3G53370, LBD22, AT5G65300, G18F, AT2G32210, CYP96A2, AT1G72200, AT5G09490,
DIR6, RD20, MIOX2, AT3G56350, AT4G28150, AT3G09950, NAC080, CES, TPPG, AT1G75050, CAX3, PLP4, AT5G22970, WRKY25, AT4G37250, MYB7, AT4G22490, AT1G71691, AT2G32190, LTP2, AT5G67340, LOG3, AT2G29995, AT1G70680, AT5G55950,
SUP, AT2G21655, AT5G05640, AT2G46150, AT3G05440, AT1G17030, ABCB11, AT5G43690, AT2G17660, AT5G02540, TT16, REM22, ATHSRP54A, ZAT6, AT1G54450, AT4G26350, AT3G25580, AT1G11540, PA2, AT3G11990, BETAG4, MCM6, SNX2b, AT4G20860, AT4G15160,
BXL3, AT2G47550, CHR34, PUM9, AT5G64110, AT5G60000, ABCA10, AT5G62150, TI1, UGT84A3, AG, WSD1, ARL, AT5G63130, ALC, AT3G16650, FAF1, AT1G66060, AT4G12870, WR3, AT4G12890, 5PTASE11, AT1G20790, AT3G24510, AT1G56710,
BGLU29, UBC31, AT5G49180, AT5G47150, RHL41, TT12, STP4, AT5G43230, ChlAKR, ENODL12, LCR26, AT4G35370, AT2G34010, LTI65, EDF3, MBP2, XTH11, AT1G23510, AT5G11400, AT3G28570, AT2G41800, SLAH1, AT5G64870, ChiC, NF-YC6,
ERD10, MPL1, AT1G47480, AT3G14520, AT5G38130, SK5, AT1G09510, AT3G10780, SAUR15, AT5G53720, AT2G41780, AT1G33170, AT5G25970, KCS1, AT2G45290, DIN9, PPCK2, AT3G04540, UTR2, CXE12, LOG8, AT2G24620, STK, ARI14, AT5G60380,
AT1G05450, AT2G35310, AT1G29460, scpl41, SK6, WRKY28, AT4G36430, AT3G46080, AT3G56610, DUR, FUT2, WIN1, RBOH F, NET2D, AT4G16190, AT2G03980, AT5G54850, SBT4.12, SVL3, AT5G44630, AT5G44690, AT3G61930, AT5G22460, AT4G36770, MSS1,
AT5G60610, PR5, AT3G50940, AT5G02730, AT3G11600, AT1G73480, TAT7, AT1G72290, AT1G63210, AT2G02490, PMT6, MSL4, AT1G12890, SAG13, AT3G25080, AAE5, AT4G18580, AT4G00910, BG5, AT2G36950, AT2G35250, AT3G05460, SBT5.4, XTH18, BEE3,
CGA1, PPDK, AXR3, BGLU17, AT2G20070, AT3G58000, UGT73B1, AT5G26220, AT5G08090, AT5G11360, AT1G28710, EMS1, CHX15, MSRB9, AT2G30090, AT2G14900, RLP46, NRT1:2, AT5G14990, ROT3, AT2G39540, AT3G24790, AT5G51500, GH9B14, AT5G22960,
AGO5, GLIP7, AT5G58660, GulLO4, CYP86C1, STP12, AT5G42280, AT5G23820, AT1G78780, AT3G27330, AT2G23790, DOF4.7, AT5G59530, AT4G15610, OPT5, SAUR9, GA2OX6, DELTA-VPE, AT4G21630, P1R1, INT4, AT5G57500, AT5G25950, ABCC9, ABCB12,
IQD16, ZFP11, NAC016, SFH3, AT1G14460, GA20OX2, CESA10, AT1G44970, GPAT1, AT3G55640, ALDH7B4, AT4G11290, AT4G35720, ADS1, AT5G53110, GLY3, CYP96A4, AT4G17505, ASL1, XTH33, AT2G15780, CK1
